# VAMP3
Type: protein
Organism: Homo sapiens
Identifier: Q15836
Protein name: Vesicle-associated membrane protein 3

Curated causal relations that act on it:
1. BVES (Popeye domain-containing protein 1) up-regulates the activity of VAMP3 by binding.
  Evidence (PMID 20057356; in vitro): Taken together, these data demonstrate that Bves interacts with VAMP3 and facilitates receptor recycling both in vitro and during early development.
2. RNF167 (E3 ubiquitin-protein ligase RNF167) destabilizes VAMP3 by ubiquitination at Lys77 (KYWWKNCkMWAIGIT), Lys68 (ETSAAKLkRKYWWKN), Lys66 (QFETSAAkLKRKYWW).
  Evidence (PMID 23353890; Homo sapiens, HEK-293 cell): Here, we show that Godzilla/RNF167 regulates endosome recycling by the ubiquitylation of VAMP3 on Lys66, Lys68 and Lys77; namely, two adjacent Lys residues on the both sides of the critical interface of SNARE complex are ubiquitylated. In agreement with VAMP3 being a target for Goliath family ubiquitin ligases, we show that recycling endosome trafficking is abrogated in response to their activity. While we observed ubiquitylation of VAMP3 by Godzilla, we are unable to describe the nature of this ubiquitination, be it mono-ubiquitin or extended ubiquitin chains.